secreted
Organism: Homo sapiens
Source: Baccin2019, locational category of intercellular communication

Members (369):
, 2, ACE, ADAM17, ADCYAP1, ADIPOQ, ADM, ADM2, AGRP, ANGPT1, ANGPT2, ANXA1, APLN, APOB, APOD, APOE, ARTN, AVP, BDNF, BGN, BMP10, BMP15, BMP2, BMP4, BMP5, BMP6, BMP7, BTC, C1QA, C1QTNF1, C1QTNF5, C3, C4A, C4B, C4BPA, C5, CALCA, CALCB, CALR, CCK, CCL1, CCL11, CCL13, CCL19, CCL2, CCL20, CCL21, CCL22, CCL23, CCL24
CCL25, CCL28, CCL3, CCL3L1, CCL4, CCL4L1, CCL7, CCL8, CCN1, CCN2, CCN3, CD40LG, CD5L, CGA, CLCF1, CNTF, COL11A1, COL1A1, COL1A2, COL2A1, COL3A1, COL4A1, COL4A2, COL4A3, COL4A4, COL5A1, COL5A2, CORT, CRH, CRIPTO, CRP, CSF1, CSF2, CSF3, CTF1, CTHRC1, CXCL1, CXCL10, CXCL12, CXCL13, CXCL16, CXCL2, CXCL3, CXCL5, CXCL6, CXCL9, DAG1, DCN, DEFB1, DEFB103B
DEFB4A, DHH, DKK1, DKK2, EBI3, EDA, EDIL3, EDN1, EDN2, EDN3, EFEMP1, EFEMP2, EFNA1, EPO, EREG, F11, F12, F2, F8, FASLG, FBN1, FGA, FGF1, FGF17, FGF18, FGF19, FGF2, FGF23, FGF4, FGF5, FGF6, FGF7, FGF9, FGG, FN1, FSHB, GAL, GALP, GAS6, GAST, GCG, GDF11, GDF2, GDF5, GDF6, GDF7, GDF9, GDNF, GHRH, GHRL
GIP, GNAS, GNRH1, GPHA2, GPI, GREM1, GRP, GUCA2A, GUCA2B, GZMB, HBEGF, HGF, HSP90AA1, IAPP, IBSP, IFNA10, IFNA13, IFNA14, IFNA16, IFNA17, IFNA2, IFNA21, IFNA4, IFNA5, IFNA6, IFNA7, IFNA8, IFNB1, IFNG, IFNL1, IFNL2, IFNL3, IGF1, IGF2, IGFBP4, IHH, IL10, IL11, IL12A, IL12B, IL13, IL15, IL16, IL17A, IL17B, IL17F, IL18, IL19, IL1A, IL1B
IL1F10, IL1RN, IL2, IL20, IL21, IL22, IL23A, IL25, IL27, IL31, IL33, IL34, IL4, IL5, IL6, IL7, IL9, INHA, INHBA, INHBB, INHBC, INS, INSL5, KISS1, KITLG, KNG1, LAMA1, LAMA2, LAMA5, LAMB2, LEFTY1, LEFTY2, LEP, LIF, LIPH, LPL, LTA, LTF, MBL2, MDK, MFGE8, MIA, MMP12, MMP2, MMP9, MSTN, MYOC, NDP, NGF, NID1
NID2, NMS, NMU, NODAL, NPFF, NPNT, NPPA, NPPB, NPPC, NPS, NPVF, NPY, NRG3, NRG4, NRTN, NTF3, NTF4, NTN1, NTN4, NTS, NXPH1, NXPH2, NXPH3, OSM, OSTN, OXT, PCSK9, PDGFA, PDGFC, PDGFD, PENK, PF4, PF4V1, PGF, PIP, PLA2G10, PLAU, PLG, PMCH, PNOC, POMC, PON2, PPY, PROK1, PROK2, PROS1, PSAP, PTH, PTH2, PTN
QRFP, RELN, REN, RLN3, RSPO2, RSPO3, RSPO4, SAA1, SCGB1A1, SCGB3A1, SCGB3A2, SCT, SEMA3A, SEMA3C, SEMA3D, SEMA3E, SEMA3F, SEMA3G, SERPINC1, SERPING1, SFRP1, SHBG, SHH, SLIT1, SLPI, SOST, SPINK1, SST, TAC1, TAC3, TAC4, TF, TFPI, TG, TGFA, TGFB1, TGFB2, TGM2, THBS2, TIMP1, TIMP3, TNC, TNF, TNFSF11, TNFSF12, TNFSF13B, TNFSF14, TRH, TSLP, UCN
UCN2, UCN3, UTS2, UTS2B, VEGFB, VEGFC, VTN, WNT1, WNT11, WNT2, WNT3, WNT3A, WNT4, WNT5A, WNT7A, WNT7B, XCL1, XCL2, ZP3